Reaction: Extracellular lipopolysaccharide group O:57 with a very long O antigen polysaccharide (MNXM1092171) + undecaprenyl diphosphate (MNXM1364680) = Periplasmic O antigen group O:57 polysaccharide with a very long chain length (100 repeat units) (MNXM1092379) + Core oligosaccharide lipid A (MNXM47647)
Not balanced or not checked.
Compounds:
- Extracellular lipopolysaccharide group O:57 with a very long O antigen polysaccharide (MNXM1092171; biggM:LPS57_VL)
- undecaprenyl diphosphate (MNXM1364680; chebi:53042), C55H92O7P2, charge 0, SMILES CC(C)=CCCC(C)=CCCC(C)=CCCC(C)=CCCC(C)=CCCC(C)=CCCC(C)=CCCC(C)=CCCC(C)=CCCC(C)=CCCC(C)=CCOP(=O)(O)OP(=O)(O)O
- Periplasmic O antigen group O:57 polysaccharide with a very long chain length (100 repeat units) (MNXM1092379; biggM:OA57_VL)
- Core oligosaccharide lipid A (MNXM47647; biggM:colipa), C176H307N2O100P4, charge -7, SMILES CCCCCCCCCCCCCC(=O)OC(CCCCCCCCCCC)CC(=O)OC1C(NC(=O)CC(CCCCCCCCCCC)OC(=O)CCCCCCCCCCC)C(OCC2OC(OP(=O)([O-])O)C(NC(=O)CC(O)CCCCCCCCCCC)C(OC(=O)CC(O)CCCCCCCCCCC)C2O)OC(COC2(C(=O)[O-])CC(OC3(C(=O)[O-])CC(OC4(C(=O)[O-])CC(O)C(O)C(C(O)CO)O4)C(OC4OC(C)C(O)C(O)C4O)C(C(O)CO)O3)C(OC3OC(C(O)CO)C(OP(=O)([O-])O)C(OC4OC(C(O)COC5OC(C(O)CO)C(O)C(O)C5O)C(OP(=O)([O-])O)C(OC5OC(COC6OC(CO)C(O)C(O)C6O)C(O)C(OC6OC(CO)C(O)C(O)C6OC6OC(COC7OC(C(O)CO)C(O)C(O)C7O)C(O)C(O)C6O)C5O)C4O)C3O)C(C(O)CO)O2)C1OP(=O)([O-])O

The same reaction in each source database:
- BiGG: H+ + Undecaprenyl diphosphate + Extracellular lipopolysaccharide group O:57 with a very long O antigen polysaccharide = Core oligosaccharide lipid A + Periplasmic O antigen group O:57 polysaccharide with a very long chain length (100 repeat units)

Names: Very long O-antigen consisting of 100 repeat units group O:57 to lipopolysaccharide ligase

Source identifiers: BiGG OA57LVL
MetaNetX MNXR160044
